EAPP (E2F-associated phosphoprotein)
Signalling relations curated in SPIKE. Organism: Homo sapiens.

- Interacts with: UBE3A (IP) [PMID 16713569]; UBQLN4 (IP) [PMID 16713569]